homeobox protein GSH
KEGG ortholog K09310
Symbol: GSH

[Diseases]
Diencephalic-mesencephalic junction dysplasia syndrome (H02487)

[Functional classification]
KEGG Orthology (KO) > Brite Hierarchies > Protein families: genetic information processing > Transcription factors
Transcription factors > Eukaryotic type > Helix-turn-helix > Homeo domain ANTP: HOXL

[Genes in model organisms]
Homo sapiens (human): GSX2, GSX1
Mus musculus (house mouse): Gsx1, Gsx2
Drosophila melanogaster (fruit fly): ind
Rattus norvegicus (rat): Gsx1, Gsx2
Danio rerio (zebrafish): gsx1, gsx2

[References]
Mendez-Gomez HR and Vicario-Abejon C. The homeobox gene Gsx2 regulates the self-renewal and differentiation of neural stem cells and the cell fate of postnatal progenitors. PLoS One 7:e29799 (2012) doi:10.1371/journal.pone.0029799
Li H et al. Gsh-1, an orphan Hox gene, is required for normal pituitary development. EMBO J 15:714-24 (1996) PMID:8631293
